Kinetic measurements of one enzymatic reaction
Haliscomenobacter hydrossis: iodotyrosine deiodinase (EC 1.21.1.1), IYD (F4KU78). Source: Active Site Binding Is Not Sufficient for Reductive Deiodination by Iodotyrosine Deiodinase (PMID 28157283).
  - forward direction

Reaction: 2-Iodophenol + hhIYD-FMN <-> Enzyme-ligand complex (SABIO-RK)